Reaction: 6G,6-kestotetraose (MNXM15009) [side 1] + H(+) (MNXM1) [side 1] + ADP (MNXM40333) [side 1] + phosphate (MNXM9) [side 1] = 6G,6-kestotetraose (MNXM15009) [side 2] + ATP (MNXM3) [side 1] + H2O (WATER) [side 1]
Mass and charge balanced. Transport between compartments.
Compounds:
- 6G,6-kestotetraose (MNXM15009; metacycM:CPD-2281), C24H42O21, charge 0, SMILES OC[C@H]1O[C@@](CO)(OC[C@H]2O[C@@](CO)(OC[C@H]3O[C@H](O[C@]4(CO)O[C@H](CO)[C@@H](O)[C@@H]4O)[C@H](O)[C@@H](O)[C@@H]3O)[C@@H](O)[C@@H]2O)[C@@H](O)[C@@H]1O
- H(+) (MNXM1; mnx:PROTON), H, charge 1, SMILES [H+]
- ADP (MNXM40333; chebi:456216), C10H12N5O10P2, charge -3, SMILES NC1=NC=NC2=C1N=CN2[C@@H]1O[C@H](COP(=O)([O-])OP(=O)([O-])[O-])[C@@H](O)[C@H]1O
- phosphate (MNXM9; chebi:43474), HO4P, charge -2, SMILES [H]OP(=O)([O-])[O-]
- ATP (MNXM3; chebi:30616), C10H12N5O13P3, charge -4, SMILES NC1=NC=NC2=C1N=CN2[C@@H]1O[C@H](COP(=O)([O-])OP(=O)([O-])OP(=O)([O-])[O-])[C@@H](O)[C@H]1O
- H2O (WATER; mnx:WATER), H2O, charge 0, SMILES [H]O[H]

The same reaction in each source database:
- ModelSEED: H2O [inside] + ATP [inside] + 6G,6-kestotetraose [outside] = ADP [inside] + Phosphate [inside] + H+ [inside] + 6G,6-kestotetraose [inside]

Names: TRANS-RXNAVI-26732.ce.brachyexp.CPD-2281_CPD-2281

Source identifiers: ModelSEED rxn29747
MetaNetX MNXR178967
